# Pifonakin (INN)
KEGG drug D09829
Also called: Pifonakin (genetical recombination) (JAN)

## Properties
Type: Peptide
Sequence: SAPFSFLSNV KYNFMRIIKY EFILNDALNQ SIIRADDQYL TAAALHNLDE AVKFDMGAYK SSKDDAKITV ILRISKTQLY VTAQDEDQPV LLKEMPEIPK TITGSETNLL FFWETHGTKN YFTSVAHPNL FIATKQDYWV SLAGGPPSIT DFQILENQA

## Efficacy
Interleukin 1 alpha agonist

## Comment
interleukin 1, alpha (IL1A) analog

## Cross-references
CAS: 112721-39-8
PubChem: 124490568
